Reaction: a 16alpha-hydroxysteroid = a 16beta-hydroxysteroid
Not balanced or not checked.
Compounds:
- a 16alpha-hydroxysteroid (MNXM735124; chebi:16799), C19H31O*, charge 0, SMILES [*]C1[C@H](O)CC2C3CCC4CCCCC4(C)C3CCC21C
- a 16beta-hydroxysteroid (MNXM739327; chebi:17354), C19H31O*, charge 0, SMILES [*]C1[C@@H](O)CC2C3CCC4CCCCC4(C)C3CCC21C

The same reaction in each source database:
- Rhea: a 16alpha-hydroxysteroid = a 16beta-hydroxysteroid

Names: 16-hydroxysteroid epimerase
EC numbers: 5.1.99.2 (16-hydroxysteroid epimerase)
Source identifiers: Rhea 15829
MetaNetX MNXR165762
